Organism: Bos taurus
Type: enzyme
General function: Translation, ribosomal structure and biogenesis

Associated metabolites
trans-Aconitic acid

Protein: EXOSC10 protein (gene EXOSC10, UniProt A7E323, BMDBP01678)